DNAJC24 (Homo sapiens): relations recorded in Comparative Toxicogenomics Database
This database curates links between chemicals and genes. Its gene-to-gene pairs are inferred by rule, often only because both genes are linked to the same chemical, so the cited papers may not show a direct effect.

DNAJC24 has its expression controlled by NOG [PMID 27188386].
DNAJC24 is affected by aflatoxin B1 [PMID 27153756]; all-trans-retinoic acid [PMID 33167477]; atrazine [PMID 22378314]; copper(II) sulfate [PMID 19549813]; dicrotophos [PMID 28302478]; dorsomorphin [PMID 27188386]; methylmercury chloride [PMID 28001369]; perfluorohexanesulfonic acid [PMID 25812627]; perfluorononanoic acid [PMID 25812627]; perfluorooctane-1-sulfonic acid [PMID 25812627]; perfluorooctanoic acid [PMID 25812627]; phenylmercury acetate [PMID 26272509, 27188386]; trichostatin A [PMID 24935251, 26272509, 27188386]; urethane [PMID 28818685]; valproic acid [PMID 29154799].